Heterologous biosynthetic pathway installed in Saccharomyces cerevisiae for de novo production of morphinan alkaloids and their semi-synthetic compounds from simple sugar []
Evaluation of Biosynthetic Pathway and Engineered Biosynthesis of Alkaloids. Shinji Kishimoto, et al. Molecules. 2016 Aug;21(8):1078. PMC6274189, F15

Heterologous biosynthetic pathway installed in Saccharomyces cerevisiae for de novo production of morphinan alkaloids and their semi-synthetic compounds from simple sugar []. Only the pathway leading to the formation of the key biosynthetic intermediate thebaine is shown. For the biosynthetic pathway leading to the formation of morphine and semi-synthetic morphinan opioids, see . 4-HPP, 4-hydroxyphenylpyruvate; 4-HPAA, 4-hydroxyphenylacetaldehyde; l-DOPA, l-3,4-dihydroxyphenylalanine; Aro8, S. cerevisiae aromatic aminotransferase I; Aro9, S. cerevisiae aromatic aminotransferase II; TyrH, tyrosine hydroxylase; DODC, l-DOPA decarboxylase; Aro10, S. cerevisiae phenylpyruvate decarboxylase; NCS, norcoclaurine synthase; CYP80B, N-methylcoclaurine 3′-hydroxylase; DRS–DRR, 1,2-dehydroreticuline synthase–1,2-dehydroreticuline reductase; SalSyn, salutaridine synthase; SalR, salutaridine reductase; SalAT, salutaridinol 7-O-acetyltransferase.
